Gm525: innate immunity interactions
Curated in InnateDB. Organism: Mus musculus.

Zfp322a interacts with Gm525 (physical association; Gm525 dna). chromatin immunoprecipitation array, embryonic stem cell line, PMID 24550733